splicing factor, arginine/serine-rich 19
KEGG ortholog K28860
Symbol: SCAF1

Genes in model organisms:
  Homo sapiens (human): SCAF1
  Rattus norvegicus (rat): Scaf1
